SOBP (sine oculis binding protein homolog (Drosophila))
Signalling relations curated in SPIKE. Organism: Homo sapiens.

- Interacts with: CELF3 (Y2H) [PMID 16169070]